KIF3A: innate immunity interactions
Curated in InnateDB. Organism: Homo sapiens.

- APP interacts with KIF3A (physical association). protein array, PMID 21832049
- Complex of 4 interactors (physical association). anti bait coimmunoprecipitation, neuroblastoma cell line, PMID 19043453
- DUSP26 interacts with KIF3A (physical association). two hybrid, PMID 19043453; anti tag coimmunoprecipitation, PMID 19043453
- KIF3A physically interacts with NEK1 (physical interaction). two hybrid, PMID 14690447